MNXR206210: reaction in the MetaNetX namespace

Reaction: hydrogenobyrinate (MNXM1371092) = Precorrin 8 (MNXM1560732) + H(+) (MNXM1)
Mass and charge balanced.
Compounds:
- hydrogenobyrinate (MNXM1371092; metacycM:CPD-687), C45H54N4O14, charge -6, SMILES C/C1=C2/[NH2+][C@H]([C@H](CC(=O)[O-])[C@@]2(C)CCC(=O)[O-])[C@]2(C)N=C(/C(C)=C3\N=C(/C=C4\N=C1[C@@H](CCC(=O)[O-])C4(C)C)[C@@H](CCC(=O)[O-])[C@]3(C)CC(=O)[O-])[C@@H](CCC(=O)[O-])[C@]2(C)CC(=O)[O-]
- Precorrin 8 (MNXM1560732; vmhM:pre8), C45H53N4O14, charge -7, SMILES CC1=C(CCC(=O)[O-])C2=N[C@@]1(C)CC1=N/C(=C(/C)C3=N[C@@](C)(C4N=C([C@H]2C)[C@](C)(CCC(=O)[O-])[C@H]4CC(=O)[O-])[C@@](C)(CC(=O)[O-])[C@@H]3CCC(=O)[O-])[C@@](C)(CC(=O)[O-])[C@@H]1CCC(=O)[O-]
- H(+) (MNXM1; mnx:PROTON), H, charge 1, SMILES [H+]

The same reaction in each source database:
- VMH PC8XM: h + Precorrin 8 => Hydrogenobyrinate
